Pathway figure: Analysis of phosphotyrosine signaling in glioblastoma identifies STAT5 as a novel downstream target of ΔEGFR
Paper: Analysis of phosphotyrosine signaling in glioblastoma identifies STAT5 as a novel downstream target of ΔEGFR. Vaibhav Chumbalkar, et al. J Proteome Res. ;10(3):1343-1352. PMC3049961, F8
Text mining of the figure suggests these Homo sapiens genes: SDC2, EGFR, PKP4, GAB1, GJA1, PLCG1, PXN, PRKCA, TNS3, BCAR1, MAPK1, SHB, SRC, PTK2, CDK3, ERRFI1, CDK7, NEDD9, STAT5B

Caption: Pathway Studio 6 was used to construct a pathway from all phosphoproteins that had a higher signal in ΔEGFR vs ΔEGFR-ki and a p<0.05 in statistical analysis (red). The mammalian database was used with protein modification being the only parameter used to connect different protein nodes. Pathway Studio added several intermediate nodes (yellow) to complete the pathway. For more information on the proteins shown in this analysis and their relationship see Supplemental Data, Tables and .
